Protein: hal3
Species: Schizosaccharomyces pombe
Database: Gene Ontology annotations (PomBase)
Regulator gene: SPAC15E1.04, thymidylate synthase

Repressed targets (1):
- pzh1 (SPAC57A7.08), serine/threonine protein phosphatase Pzh1: target of protein phosphatase inhibitor activity, direct assay, PMID 23962284
